Organism: Homo sapiens

Ligands in cell-cell communication lists:
MDK (Midkine): listed by Baccin 2019 (via LIANA), CellTalkDB, Cellinker (via LIANA), ConnectomeDB2025, EMBRACE (via LIANA), LIANA consensus, LRdb, NicheNet v2, OmniPath ligrecextra, Ramilowski 2015, connectomeDB2020, iTALK; secreted ligand; literature supported; PMID 18851943

Receptor: TSPAN1
Protein name: Tetraspanin-1